Curated chemical-gene interactions, Comparative Toxicogenomics Database
Organism: organism not stated

The compound results in decreased activity of protein:
- ACE2 (PMID 20178811)

Compound: DX600 peptide (MeSH C556151)
